Bile Acids Regulate Nuclear Receptor (Nur77) Expression and Intracellular Location to Control Proliferation and Apoptosis
Bile Acids Regulate Nuclear Receptor (Nur77) Expression and Intracellular Location to Control Proliferation and Apoptosis. Ying Hu, et al. Mol Cancer Res. ;13(2):281-292. PMC4336821, Fig. 7

Exposure to hydrophobic BAs induces oxidative stress through ROS generation and further activates TNFα-mediated signaling. BA-induced TNFα activates AP1 (c-FOS/c-JUN) and NFκB, which sequentially enhance Nur77 expression. Up-regulated Nur77 enriches at the NBRE of pro-survival targets genes (CDK4, CCND2, BRE, RBBP8, MAP4K5, and STAT5A) to induce their expression, thereby promoting a Nur77-dependent survival pathway. Conversely, Nur77 also up-regulates BID expression which likely contributes to BA-induced cell death. Additionally, RXRα and RARβ regulate Nur7 nuclear export by forming a complex with Nur77. Cytosolic Nur77 interacts with and converts Bcl2 into a death molecule, inducing apoptosis. These pathways are based on data generated in the present study and previously published data (Ref , , , , and ). Genes that showed induction in Huh7, but not in HCT116 cells are indicated in grey.

Automatic matches of the figure's words to Homo sapiens gene names (unchecked): CDK4, CCND2, RBBP8, MAP4K5, BID, RARB, RXRA
